A compound

[Properties]
Formula: C14H13NO4
Exact mass: 259.0845
Mol weight: 259.26

[Classification]
Phytochemical compounds > Alkaloids > Alkaloids derived from tryptophan and anthranilic acid > Quinoline alkaloids

Name of this compound: Maculosidine
KEGG compound C10716
Also called: Furo(2,3-b)quinoline, 4,6,8-trimethoxy-

[Cross-references]
CAS: 522-19-0
PubChem: 12899
KNApSAcK: C00002184
NIKKAJI: J122.157D
